Curated chemical-gene interactions, Comparative Toxicogenomics Database
Organism: Danio rerio

The compound affects the expression of mRNA:
- cd99l2, col1a2, col9a2, dct, ephx1, fabp10a, fabp2, fabp7a, fads2, gatm, gnat2, icn, klf2a, msh6, opn1lw1, opn1mw1, pcna, pvalb5, pvalb8, rbbp4, rbp2a, rps3, rrm2, serpina1, spon2b, tyms (PMID 21621602)

The compound results in increased expression of mRNA:
- aclya, aldh1a2, aldh2.2, celf3a, cyp26a1, dhfr, hmgcra, sardh, tyms (PMID 32979392)

The compound results in decreased expression of mRNA:
- acox1, adh8b, cpt1b (PMID 32979392)

The compound results in decreased activity of protein:
- ache (PMID 22898132)

Effects on cell and tissue processes:
- the compound affects anatomical structure development, in Embryo, Nonmammalian, Tail (PMID 32979392)
- the compound affects embryo development, in Embryo, Nonmammalian (PMID 32979392)
- the compound affects pericardium development, in Embryo, Nonmammalian, Pericardium (PMID 32979392)

Compound: methoxyacetic acid (MeSH C013598)
